A biochemical reaction

[Equation]
(2R)-2-Hydroxy-4-(methylsulfanyl)butanoate + NAD+ <=> 4-Methylthio-2-oxobutanoic acid + NADH + H+

[Compounds]
* NAD+ (C00003, C21H28N7O14P2)
* NADH (C00004, C21H29N7O14P2)
* H+ (C00080, H)
* 4-Methylthio-2-oxobutanoic acid (C01180, C5H8O3S)
* (2R)-2-Hydroxy-4-(methylsulfanyl)butanoate (C22315, C5H10O3S)

This reaction is (2R)-2-hydroxy-4-(methylsulfanyl)butanoate:NAD+ 2-oxidoreductase.
KEGG reaction R12964

[Enzymes]
* 4-methylthio 2-oxobutanoate reductase (NADH) (EC 1.1.1.428)
